Relations of Homo sapiens FGF14-AS2 in Comparative Toxicogenomics Database, through Pathway Commons
This database curates links between chemicals and genes. Its gene-to-gene pairs are inferred by rule, often only because both genes are linked to the same chemical, so the cited papers may not show a direct effect.

FGF14-AS2 has its expression controlled by NOG [PMID 27188386].
FGF14-AS2 is affected by N-Nitrosopyrrolidine [PMID 32234424]; carbamazepine [PMID 25979313]; cisplatin [PMID 27392435]; dorsomorphin [PMID 27188386]; methylmercury chloride [PMID 28001369]; nickel atom [PMID 24768652, 25583101]; phenylmercury acetate [PMID 26272509, 27188386]; propofol [PMID 35238236]; sunitinib [PMID 31533062]; temozolomide [PMID 31758290]; trichostatin A [PMID 26272509, 27188386]; valproic acid [PMID 25979313]; vorinostat [PMID 27188386].